Caption: Tonic entrainment in the SAN. (A) Scheme of a SAN cell visualizing the signal transduction pathway following stimulation by the ANS. Gs protein-coupled beta-1-adrenergic receptors (green) are activated by norepinephrine (NE) released from sympathetic nerve terminals. Subsequent Gαs signaling stimulates adenylyl cyclases (ACs, gray) to synthetize cAMP, which directly activates HCN4 channels. Conversely, Gi protein-coupled M2 muscarinic receptors (red) are activated by acetylcholine (ACh) released from vagal nerve terminals. Gαi signaling inhibits ACs and thereby reduces the intracellular cAMP level, leading to a decrease in HCN4 activity. Similar effects are evoked by TRIP8bnano, a synthetic peptide that binds to the CNBD of HCN4 and inhibits cAMP-dependent activation of the channel. (B) cAMP-dependent activation of HCN4 reduces the number of nonfiring cells in the SAN, which stabilizes the network rhythm during HR acceleration. (C) Reduction in cAMP-dependent activation of HCN4 increases the number of nonfiring cells in the SAN. Overshooting inhibition leads to bradycardia and SAN dysrhythmia due to destabilization of the network rhythm. (D) The tonic entrainment process takes place between firing cells (left) and neighboring nonfiring cells (right). Pacemaker cells in the nonfiring mode are more hyperpolarized and electrotonically draw the flow of cations from more depolarized neighboring cells in the firing mode via gap junctions. This slightly depolarizes the nonfiring cells (green arrow) and hyperpolarizes the firing cells to the same extent (red arrow)
Paper: Paradigm shift: new concepts for HCN4 function in cardiac pacemaking. Konstantin Hennis, et al. Pflugers Arch. 2022;474(7):649-663. PMC9192375, F3
Pathway figure: Paradigm shift: new concepts for HCN4 function in cardiac pacemaking
